Pathway figure: Drought Tolerance Conferred to Sugarcane by Association with Gluconacetobacter diazotrophicus: A Transcriptomic View of Hormone Pathways.
Paper: Drought Tolerance Conferred to Sugarcane by Association with Gluconacetobacter diazotrophicus: A Transcriptomic View of Hormone Pathways. Lívia Vargas, et al. PLoS One. 2014;9(12):e114744. PMC4260876, F7
Possible Homo sapiens genes, matched automatically to the figure's text: EBF1, EBF2, ERF, MYB

Caption: Only differentially expressed genes (DEG) related to ABA, ET and auxin biosynthesis, signaling and response, present in Drought and Bacteria&Drought datasets, are indicated in the schemes of each hormone pathway. Expresssion levels (log2 fold change) are represented as colors and symbols. Red stands for downregulated and blue stands for upregulated genes. For each hormone pathway, the DEG are identified with numbers. For more detailed function of each regulated gene, see .
